Viral myocarditis (SBML model, repository biomodels-net/path2models)

Organism: Homo sapiens
Annotated as: KEGG hsa05416

Model of “Viral myocarditis” in “Homo sapiens (human)”
Myocarditis is a cardiac disease associated with inflammation and injury of the myocardium. It results from various etiologies, both noninfectious and infectious, but coxsackievirus B3 (CVB3) is still considered the dominant etiological agent. Myocarditis may be caused by direct cytopathic effects of virus, a pathologic immune response to persistent virus, or autoimmunity triggered by the viral infection. The virus enters the myocyte through internalization of the coxsackie-adenoviral receptor (CAR) and its coreceptor, decay-accelerating factor (DAF). Viral proteases cleave various proteins in the host cell. One example is viral protease 2A, which cleaves eukaryote initiation factor 4G (eIF4G) and the dystrophin protein, resulting in a complete shutdown of cap-dependent RNA translation and cytoskeletal destruction in infected cardiomyocytes, respectively. CVB3 also cleaves the member of the Bcl-2 family Bid, leading to apoptosis. CVB3 infection also induces the cleavage of cyclin D protein through a proteasome-dependent pathway, leading to the host cell-growth arrest. Viral infection and necrosis of myocytes may lead to the release of intracellular antigens, resulting in activation of self-reactive T cells. CVB infection is a significant cause of dilated cardiomyopathy (DCM) as well as myocarditis. Epidemiologically, myocarditis underlies a significant portion of patients with DCM.
Original Entry
KGML comment: “Creation date: Oct 19, 2010 15:29:43 +0900 (GMT+09:00)”
KGML version was: 0.71


Species
- SGCD: symbol qual_SGCD; KEGG hsa:6444; GeneID 6444; OMIM:601411; Ensembl ENSG00000170624; UniProt Q92629 SGCD; hgnc HGNC:10807. Original Kegg Entry Description for “SGCD, 35DAG, CMD1L, DAGD, MGC22567, SG-delta, SGCDP, SGD”: sarcoglycan, delta (35kDa dystrophin-associated glycoprotein)
- Cardiac muscle contraction: symbol qual_Cardiac_muscle_contraction; KEGG hsa04260; GO:0060048. Original Kegg Entry Cardiac muscle contraction - Homo sapiens (human)
- SGCG: symbol qual_SGCG; KEGG hsa:6445; GeneID 6445; OMIM:608896; Ensembl ENSG00000102683; UniProt Q13326 SGCG; hgnc HGNC:10809. Original Kegg Entry Description for “SGCG, A4, DAGA4, DMDA, DMDA1, LGMD2C, MAM, MGC130048, SCARMD2, SCG3, TYPE”: sarcoglycan, gamma (35kDa dystrophin-associated glycoprotein)
- SGCB: symbol qual_SGCB; KEGG hsa:6443; GeneID 6443; OMIM:600900; Ensembl ENSG00000163069; UniProt Q16585 SGCB; UniProt Q5U0N0; hgnc HGNC:10806. Original Kegg Entry Description for “SGCB, A3b, LGMD2E, SGC”: sarcoglycan, beta (43kDa dystrophin-associated glycoprotein)
- SGCA: symbol qual_SGCA; KEGG hsa:6442; GeneID 6442; OMIM:600119; Ensembl ENSG00000108823; UniProt Q16586 SGCA; hgnc HGNC:10805. Original Kegg Entry Description for “SGCA, 50-DAG, A2, ADL, DAG2, DMDA2, LGMD2D, SCARMD1, adhalin”: sarcoglycan, alpha (50kDa dystrophin-associated glycoprotein)
- DAG1: symbol qual_DAG1; KEGG hsa:1605; GeneID 1605; OMIM:128239; Ensembl ENSG00000173402; UniProt Q14118 DAG1; hgnc HGNC:2666. Original Kegg Entry Description for “DAG1, 156DAG, A3a, AGRNR, DAG, MDDGC7”: dystroglycan 1 (dystrophin-associated glycoprotein 1)
- LAMA2: symbol qual_LAMA2; KEGG hsa:3908; GeneID 3908; OMIM:156225; Ensembl ENSG00000196569; UniProt P24043 LAMA2; UniProt Q59H37; hgnc HGNC:6482. Original Kegg Entry Description for “LAMA2, LAMM”: laminin, alpha 2
- ECM-receptor interaction: symbol qual_ECMreceptor_interaction; KEGG hsa04512; GO:0005201. Original Kegg Entry ECM-receptor interaction - Homo sapiens (human)
- DMD: symbol qual_DMD; KEGG hsa:1756; GeneID 1756; OMIM:300377; Ensembl ENSG00000198947; UniProt P11532 DMD; UniProt Q4G0X0; UniProt Q8N754 DMD; UniProt A1L0U9 DMD. Original Kegg Entry Description for “DMD, BMD, CMD3B, DXS142, DXS164, DXS206, DXS230, DXS239, DXS268, DXS269, DXS270, DXS272”: dystrophin
- EIF4G: symbol qual_EIF4G; KEGG hsa:1981; KEGG hsa:1982; KEGG hsa:8672; GeneID 1981; GeneID 1982; GeneID 8672; OMIM:600495; OMIM:602325. Original Kegg Entry Description for “EIF4G1, DKFZp686A1451, EIF-4G1, EIF4F, EIF4G, EIF4GI, P220, PARK18”: eukaryotic translation initiation factor 4 gamma, 1 Description for “EIF4G2, AAG1, DAP5, FLJ41344, NAT1, P97”: eukaryotic translation initiation factor 4 gamma, 2 Description for “EIF4G3, eIF-4G_3, eIF4G_3, eIF4GII”: eukaryotic translation initiation factor 4 gamma, 3
- CXADR: symbol qual_CXADR; KEGG hsa:1525; GeneID 1525; OMIM:602621; Ensembl ENSG00000154639; UniProt P78310 CXADR; UniProt B7WPI3 CXADR; hgnc HGNC:2559. Original Kegg Entry Description for “CXADR, CAR, CAR4/6, HCAR”: coxsackie virus and adenovirus receptor
- CD55: symbol qual_CD55; KEGG hsa:1604; GeneID 1604; OMIM:125240; Ensembl ENSG00000196352; UniProt P08174 CD55; hgnc HGNC:2665. Original Kegg Entry Description for “CD55, CR, CROM, DAF, TC”: CD55 molecule, decay accelerating factor for complement (Cromer blood group)
- Proteasome: symbol qual_Proteasome; KEGG hsa03050; GO:0000502. Original Kegg Entry Proteasome - Homo sapiens (human)
- CCND1: symbol qual_CCND1; KEGG hsa:595; GeneID 595; OMIM:168461; Ensembl ENSG00000110092; UniProt P24385 CCND1; UniProt Q6FI00; hgnc HGNC:1582. Original Kegg Entry Description for “CCND1, BCL1, D11S287E, PRAD1, U21B31”: cyclin D1
- Antigen processing and presentation: symbol qual_Antigen_processing_and_presentation; KEGG hsa04612; GO:0019885; GO:0019886; GO:0042591. Original Kegg Entry Antigen processing and presentation - Homo sapiens (human)
- CD40: symbol qual_CD40; KEGG hsa:958; GeneID 958; OMIM:109535; Ensembl ENSG00000101017; UniProt P25942 CD40; hgnc HGNC:11919. Original Kegg Entry Description for “CD40, Bp50, CDW40, MGC9013, TNFRSF5, p50”: CD40 molecule, TNF receptor superfamily member 5
- HLA-D: symbol qual_HLAD; KEGG hsa:100133583; KEGG hsa:3108; KEGG hsa:3109; KEGG hsa:3111; KEGG hsa:3112; KEGG hsa:3113; KEGG hsa:3115; KEGG hsa:3117. Original Kegg Entry Description for “HLA-DMA, D6S222E, DMA, HLADM, RING6”: major histocompatibility complex, class II, DM alpha Description for “HLA-DMB, D6S221E, RING7”: major histocompatibility complex, class II, DM beta Description for “HLA-DOA, HLA-DNA, HLA-DZA, HLADZ”: major histocompatibility complex, class II, DO alpha Description for “HLA-DOB, DOB, FLJ57033”: major histocompatibility complex, class II, DO beta Description for “HLA-DPA1, DP(W3), DP(W4), HLA-DP1A, HLADP, HLASB, PLT1”: major histocompatibility complex, class II, DP alpha 1 Description for “HLA-DPB1, DPB1, FLJ57621, FLJ610
- CD40LG: symbol qual_CD40LG; KEGG hsa:959; GeneID 959; OMIM:300386; Ensembl ENSG00000102245; UniProt P29965 CD40LG; hgnc HGNC:11935. Original Kegg Entry Description for “CD40LG, CD154, CD40L, HIGM1, IGM, IMD3, T-BAM, TNFSF5, TRAP, gp39, hCD40L”: CD40 ligand
- T cell receptor signaling pathway: symbol qual_T_cell_receptor_signaling_pathway; KEGG hsa04660; GO:0050852. Original Kegg Entry T cell receptor signaling pathway - Homo sapiens (human)
- HLA-: symbol qual_HLA; KEGG hsa:3105; KEGG hsa:3106; KEGG hsa:3107; KEGG hsa:3133; KEGG hsa:3134; KEGG hsa:3135; KEGG hsa:652614; GeneID 3105. Original Kegg Entry Description for “HLA-A, FLJ26655, HLAA”: major histocompatibility complex, class I, A Description for “HLA-B, AS, HLAB, MGC111087, SPDA1”: major histocompatibility complex, class I, B Description for “HLA-C, D6S204, FLJ27082, HLA-JY3, HLC-C, PSORS1”: major histocompatibility complex, class I, C Description for “HLA-E, DKFZp686P19218, EA1.2, EA2.1, HLA-6.2, MHC, QA1”: major histocompatibility complex, class I, E Description for “HLA-F, CDA12, HLA-5.4, HLA-CDA12, HLAF”: major histocompatibility complex, class I, F Description for “HLA-G, MHC-G”: major histocompatibility compl
- CD28: symbol qual_CD28; KEGG hsa:940; GeneID 940; OMIM:186760; Ensembl ENSG00000178562; UniProt P10747 CD28; UniProt B4E0L1; hgnc HGNC:1653. Original Kegg Entry Description for “CD28, MGC138290, Tp44”: CD28 molecule
- CD8: symbol qual_CD8; KEGG hsa:941; KEGG hsa:942; GeneID 941; GeneID 942; OMIM:112203; OMIM:601020; Ensembl ENSG00000121594; Ensembl ENSG00000114013. Original Kegg Entry Description for “CD80, B7, B7-1, B7.1, BB1, CD28LG, CD28LG1, LAB7”: CD80 molecule Description for “CD86, B7-2, B7.2, B70, CD28LG2, LAB72, MGC34413”: CD86 molecule
- CASP8: symbol qual_CASP8; KEGG hsa:841; GeneID 841; OMIM:601763; Ensembl ENSG00000064012; UniProt Q14790 CASP8; hgnc HGNC:1509; EC 3.4.22.61. Original Kegg Entry Description for “CASP8, ALPS2B, CAP4, Casp-8, FLICE, FLJ17672, MACH, MCH5, MGC78473”: caspase 8, apoptosis-related cysteine peptidase
- BID: symbol qual_BID; KEGG hsa:637; GeneID 637; OMIM:601997; Ensembl ENSG00000015475; UniProt P55957 BID; UniProt A8ASI8; UniProt B2ZP79; hgnc HGNC:1050. Original Kegg Entry Description for “BID, FP497, MGC15319, MGC42355”: BH3 interacting domain death agonist
- CYCS: symbol qual_CYCS; KEGG hsa:54205; GeneID 54205; OMIM:123970; Ensembl ENSG00000172115; UniProt P99999 CYCS; hgnc HGNC:19986. Original Kegg Entry Description for “CYCS, CYC, HCS, THC4”: cytochrome c, somatic
- CASP9: symbol qual_CASP9; KEGG hsa:842; GeneID 842; OMIM:602234; Ensembl ENSG00000132906; UniProt P55211 CASP9; UniProt Q59GG2; UniProt B4E1A3 CASP9; hgnc HGNC:1511. Original Kegg Entry Description for “CASP9, APAF-3, APAF3, CASPASE-9c, ICE-LAP6, MCH6, PPP1R56”: caspase 9, apoptosis-related cysteine peptidase
- CASP3: symbol qual_CASP3; KEGG hsa:836; GeneID 836; OMIM:600636; Ensembl ENSG00000164305; UniProt P42574 CASP3; hgnc HGNC:1504; EC 3.4.22.56. Original Kegg Entry Description for “CASP3, CPP32, CPP32B, SCA-1”: caspase 3, apoptosis-related cysteine peptidase
- PRF1: symbol qual_PRF1; KEGG hsa:5551; GeneID 5551; OMIM:170280; Ensembl ENSG00000180644; UniProt P14222 PRF1; hgnc HGNC:9360. Original Kegg Entry Description for “PRF1, FLH2, HPLH2, MGC65093, P1, PFN1, PFP”: perforin 1 (pore forming protein)
- ITG: symbol qual_ITG; KEGG hsa:3683; KEGG hsa:3689; GeneID 3683; GeneID 3689; OMIM:153370; OMIM:600065; Ensembl ENSG00000005844; Ensembl ENSG00000160255. Original Kegg Entry Description for “ITGAL, CD11A, LFA-1, LFA1A”: integrin, alpha L (antigen CD11A (p180), lymphocyte function-associated antigen 1; alpha polypeptide) Description for “ITGB2, CD18, LAD, LCAMB, LFA-1, MAC-1, MF17, MFI7”: integrin, beta 2 (complement component 3 receptor 3 and 4 subunit)
- ICAM1: symbol qual_ICAM1; KEGG hsa:3383; GeneID 3383; OMIM:147840; Ensembl ENSG00000090339; UniProt P05362 ICAM1; hgnc HGNC:5344. Original Kegg Entry Description for “ICAM1, BB2, CD54, P3.58”: intercellular adhesion molecule 1
- Apoptosis: symbol qual_Apoptosis; KEGG hsa04210; GO:0006915. Original Kegg Entry Apoptosis - Homo sapiens (human)
- Cell cycle: symbol qual_Cell_cycle; KEGG hsa04110; GO:0000278. Original Kegg Entry Cell cycle - Homo sapiens (human)
- ACT: symbol qual_ACT; KEGG hsa:60; KEGG hsa:71; GeneID 60; GeneID 71; OMIM:102630; OMIM:102560; Ensembl ENSG00000075624; Ensembl ENSG00000184009. Original Kegg Entry Description for “ACTB, PS1TP5BP1”: actin, beta Description for “ACTG1, ACT, ACTG, DFNA20, DFNA26”: actin, gamma 1
- MYH: symbol qual_MYH; KEGG hsa:22989; KEGG hsa:4619; KEGG hsa:4620; KEGG hsa:4621; KEGG hsa:4622; KEGG hsa:4624; KEGG hsa:4625; KEGG hsa:4626. Original Kegg Entry Description for “MYH15”: myosin, heavy chain 15 Description for “MYH1, MGC133384, MYHSA1, MYHa, MyHC-2X/D, MyHC-2x”: myosin, heavy chain 1, skeletal muscle, adult Description for “MYH2, MYH2A, MYHSA2, MYHas8, MyHC-2A, MyHC-IIa”: myosin, heavy chain 2, skeletal muscle, adult Description for “MYH3, HEMHC, MYHC-EMB, MYHSE1, SMHCE”: myosin, heavy chain 3, skeletal muscle, embryonic Description for “MYH4, MYH2B, MyHC-2B, MyHC-IIb”: myosin, heavy chain 4, skeletal muscle Description for “MYH6, ASD3, CMD1EE, CMH14, MYHC, MYHCA, SSS3, alpha-MHC”: myosin, heavy chain 6, cardiac musc
- Dilated cardiomyopathy: symbol qual_Dilated_cardiomyopathy; KEGG hsa05414. Original Kegg Entry Dilated cardiomyopathy - Homo sapiens (human)
- FYN: symbol qual_FYN; KEGG hsa:2534; GeneID 2534; OMIM:137025; Ensembl ENSG00000010810; UniProt P06241 FYN; UniProt E1P556; hgnc HGNC:4037; EC 2.7.10.2. Original Kegg Entry Description for “FYN, MGC45350, SLK, SYN, p59-FYN”: FYN oncogene related to SRC, FGR, YES (EC:2.7.10.2)
- ABL: symbol qual_ABL; KEGG hsa:25; KEGG hsa:27; GeneID 25; GeneID 27; OMIM:189980; OMIM:164690; Ensembl ENSG00000097007; Ensembl ENSG00000143322. Original Kegg Entry Description for “ABL1, ABL, JTK7, bcr/abl, c-ABL, p150, v-abl”: c-abl oncogene 1, non-receptor tyrosine kinase (EC:2.7.10.2) Description for “ABL2, ABLL, ARG, FLJ22224, FLJ31718, FLJ41441”: v-abl Abelson murine leukemia viral oncogene homolog 2 (EC:2.7.10.2)
- CAV1: symbol qual_CAV1; KEGG hsa:857; GeneID 857; OMIM:601047; Ensembl ENSG00000105974; UniProt Q03135 CAV1; UniProt Q2TNI1; UniProt Q59E85; UniProt Q7Z4F3. Original Kegg Entry Description for “CAV1, BSCL3, CGL3, MSTP085, VIP21, CAV”: caveolin 1, caveolae protein, 22kDa
- RAC: symbol qual_RAC; KEGG hsa:5879; KEGG hsa:5880; KEGG hsa:5881; GeneID 5879; GeneID 5880; GeneID 5881; OMIM:602048; OMIM:602049. Original Kegg Entry Description for “RAC1, MGC111543, Rac-1, TC-25, p21-Rac1”: ras-related C3 botulinum toxin substrate 1 (rho family, small GTP binding protein Rac1) Description for “RAC2, EN-7, Gx, HSPC022”: ras-related C3 botulinum toxin substrate 2 (rho family, small GTP binding protein Rac2) Description for “RAC3”: ras-related C3 botulinum toxin substrate 3 (rho family, small GTP binding protein Rac3)

Logical rules
- DAG1: 
   inputs: LAMA2 (regulates)
- DAG1: 
   inputs: DAG1 (regulates)
- DMD: 
   inputs: DAG1 (regulates)
- ACT: 
   inputs: DMD (regulates)
- CD40: 
   inputs: CD40LG (activates)
- CD28: 
   inputs: CD8 (activates)
- BID: 
   inputs: CASP8 (activates)
- CASP9: 
   inputs: CYCS (activates)
- CASP3: 
   inputs: CASP9 (activates)
- CYCS: 
   inputs: BID (activates)
- FYN: 
   inputs: CD55 (activates)
- ABL: 
   inputs: CD55 (activates)
- RAC: 
   inputs: ABL (activates)
- CAV1: 
   inputs: FYN (activates)
- ITG: 
   inputs: ICAM1 (activates)